MNXR179178: aminopeptidase (gly-glu)

Reaction: glycine + L-glutamate = gly-L-gly + H2O
Not balanced or not checked.
Compounds:
- glycine (MNXM29; chebi:57305), C2H5NO2, charge 0, SMILES [NH3+]CC(=O)[O-]
- L-glutamate (MNXM741173; chebi:29985), C5H8NO4, charge -1, SMILES [NH3+][C@@H](CCC(=O)[O-])C(=O)[O-]
- gly-L-gly (MNXM525980; seedM:cpd29692)
- H2O (WATER; mnx:WATER), H2O, charge 0, SMILES [H]O[H]

The same reaction in each source database:
- ModelSEED rxn30243 (aminopeptidase (gly-glu); AMPEPGE): H2O + gly-L-gly = L-Glutamate + Glycine
